Transcriptional changes in the WNT signaling pathway of E11.5 Sost–/–; Sostdc1–/– limbs
Sost and its paralog Sostdc1 coordinate digit number in a Gli3-dependent manner. Nicole M. Collette, et al. Dev Biol. 2013 Nov 1;383(1):90-105. PMC3861057, F8

Transcriptional changes in the WNT signaling pathway of E11.5 Sost–/–; Sostdc1–/– limbs. Genes found to be transcriptionally up- or down- regulated by more than 2-fold in Sost–/–;Sostdc1–/– limb buds are marked by a green or red star, respectively. Red arrows mark inhibitory relationships, and blue arrows mark other relationships such as transcriptional up-regulation or protein stabilization. β-catenin (CTNNB1) was found to be down-regulated (yellow box).

Automatic matches of the figure's words to Homo sapiens gene names (unchecked): WNT3A, WNT7A, SOST, SOSTDC1, DKK1, DKK2, DKK3, RYK, LRP6, LRP5, DVL1, CDC42, CSNK1G1, CSNK1D, RHOA, CSNK1A1, AXIN1, GSK3B, APC, CTNNB1, TSC1, TSC2, MTOR, NLK, MAP3K7, NFATC2, TCF12, TCF4, TCF7, LEF1, BCL9, SOX1, CTBP1, CCND1, CDK6, ID2, CCND2, MYC, FN1, GJA1, AXIN2, RUNX2, CD44
